CRISPR-associated protein CsaX
KEGG ortholog K19146
Symbol: csaX
